Organism: Bos taurus
Type: enzyme
General function: Involved in sodium ion binding
Specific function: Prevents intracellular accumulation of high concentrations of myo-inositol (an osmolyte) that result in impairment of cellular function.

## Associated metabolites
Sodium

Protein: Sodium/myo-inositol cotransporter (gene SLC5A3, UniProt P53793, BMDBP02285)